Curated chemical-gene interactions, Comparative Toxicogenomics Database
Organism: Mammalia

Interactions in context:
- LPO protein results in increased oxidation of the compound (PMID 11890934)

Compound: 2-anisidine (MeSH C003898)
